Drug: Nandrolone furylpropionate (JAN)
KEGG drug D01737

Properties
  Formula: C25H32O4
  Exact mass: 396.2301
  Mol weight: 396.52

Efficacy
  Anabolic, Androgen receptor agonist

Targets
  NR3C4 (AR)

Class
  Hormonal agent
  DG01590  Androgen receptor agonist
  DG01605  Anabolic steroid

Classification
  Anatomical Therapeutic Chemical (ATC) classification > A ALIMENTARY TRACT AND METABOLISM > A14 ANABOLIC AGENTS FOR SYSTEMIC USE > A14A ANABOLIC STEROIDS > A14AB Estren derivatives > A14AB01 Nandrolone
  Anatomical Therapeutic Chemical (ATC) classification > S SENSORY ORGANS > S01 OPHTHALMOLOGICALS > S01X OTHER OPHTHALMOLOGICALS > S01XA Other ophthalmologicals > S01XA11 Nandrolone
  Drug groups > Hormonal agent > DG01590  Androgen receptor agonist > DG01605  Anabolic steroid > DG00142  Nandrolone
  Target-based classification of drugs > Nuclear receptors > Estrogen like receptors > 3-Ketosteroid receptor > NR3C4 (AR)

Comment
  Estren derivative
  ATC code: A14AB01 S01XA11
  Chemical structure group: DG00142

Cross-references
  CAS: 7642-64-0
  PubChem: 7848800
  ChEBI: 31894
  LigandBox: D01737
  J-GLOBAL: J28.162J
